MNXR193462: GDP-Man:alpha-D-Man-(1->3)-alpha-D-Gal diphosphoundecaprenol alpha-1,2-mannosyltransferase

Reaction: GDP (MNXM1103285) + alpha-D-Man-(1->2)-alpha-D-Man-(1->3)-alpha-D-Gal-di-trans,octa-cis-undecaprenyl diphosphate (MNXM1128736) + H(+) (MNXM1) = GDP-alpha-D-mannose (MNXM1104188) + alpha-D-mannosyl-(1->3)-alpha-D-galactosyl-diphospho-di-trans,octa-cis-undecaprenol (MNXM1128734)
Mass and charge balanced.
Compounds:
- GDP (MNXM1103285; chebi:58189), C10H12N5O11P2, charge -3, SMILES NC1=NC2=C(N=CN2[C@@H]2O[C@H](COP(=O)([O-])OP(=O)([O-])[O-])[C@@H](O)[C@H]2O)C(=O)N1
- alpha-D-Man-(1->2)-alpha-D-Man-(1->3)-alpha-D-Gal-di-trans,octa-cis-undecaprenyl diphosphate (MNXM1128736; chebi:167471), C73H120O22P2, charge -2, SMILES CC(C)=CCC/C(C)=C/CC/C(C)=C/CC/C(C)=C\CC/C(C)=C\CC/C(C)=C\CC/C(C)=C\CC/C(C)=C\CC/C(C)=C\CC/C(C)=C\CC/C(C)=C\COP(=O)([O-])OP(=O)([O-])O[C@H]1O[C@H](CO)[C@H](O)[C@H](O[C@H]2O[C@H](CO)[C@@H](O)[C@H](O)[C@@H]2O[C@H]2O[C@H](CO)[C@@H](O)[C@H](O)[C@@H]2O)[C@H]1O
- H(+) (MNXM1; mnx:PROTON), H, charge 1, SMILES [H+]
- GDP-alpha-D-mannose (MNXM1104188; chebi:57527), C16H23N5O16P2, charge -2, SMILES NC1=NC2=C(N=CN2[C@@H]2O[C@H](COP(=O)([O-])OP(=O)([O-])O[C@H]3O[C@H](CO)[C@@H](O)[C@H](O)[C@@H]3O)[C@@H](O)[C@H]2O)C(=O)N1
- alpha-D-mannosyl-(1->3)-alpha-D-galactosyl-diphospho-di-trans,octa-cis-undecaprenol (MNXM1128734; chebi:167468), C67H110O17P2, charge -2, SMILES CC(C)=CCC/C(C)=C/CC/C(C)=C/CC/C(C)=C\CC/C(C)=C\CC/C(C)=C\CC/C(C)=C\CC/C(C)=C\CC/C(C)=C\CC/C(C)=C\CC/C(C)=C\COP(=O)([O-])OP(=O)([O-])O[C@H]1O[C@H](CO)[C@H](O)[C@H](O[C@H]2O[C@H](CO)[C@@H](O)[C@H](O)[C@@H]2O)[C@H]1O
EC numbers: 2.4.1.380 (GDP-Man:alpha-D-Man-(1->3)-alpha-D-Gal diphosphoundecaprenol alpha-1,2-mannosyltransferase)

The same reaction in each source database:
- MetaCyc RXN-21847: GDP-alpha-D-mannose + alpha-D-Man-(1->3)-alpha-D-Gal-PP-Und => alpha-D-Man-(1->2)-alpha-D-Man-(1->3)-alpha-D-Gal-PP-Und + GDP + H+
- Rhea 66968: alpha-D-mannosyl-(1->3)-alpha-D-galactosyl-diphospho-di-trans,octa-cis-undecaprenol + GDP-alpha-D-mannose = alpha-D-Man-(1->2)-alpha-D-Man-(1->3)-alpha-D-Gal-di-trans,octa-cis-undecaprenyl diphosphate + GDP + H(+)
